2-glicerolipidos in Piscirickettsia salmonis
Subsystem of Fuentealb2016 - Genome-scale metabolic reconstruction (iPF215) of Piscirickettsia salmonis LF-89 (BioModels MODEL1610250000), a genome-scale metabolic model of Piscirickettsia salmonis. It holds 1 reaction.

1. Phosphatidylserine decarboxylase n-C18 a g
   1.3387 phosphatidylethanolamine dioctadecanoyl => phosphatidylethanolamine dioctadecanoyl(g)  (cytoplasm)